Peptidoglycan recycling in Pseudomonas fluorescens (strain Pf0-1)

Class: Cell wall biogenesis

Member: Anhydro-N-acetylmuramic acid kinase, gene anmK (Pfl01_5100), UniProt Q3K5W7, EC 2.7.1.170
  1,6-anhydro-N-acetyl-beta-muramate + ATP + H2O = N-acetyl-D-muramate 6-phosphate + ADP + H(+) [RHEA:24952]
  Function: Catalyzes the specific phosphorylation of 1,6-anhydro-N-acetylmuramic acid (anhMurNAc) with the simultaneous cleavage of the 1,6-anhydro ring, generating MurNAc-6-P. Is required for the utilization of anhMurNAc either imported from the medium or derived from its own cell wall murein, and thus plays a role in cell wall recycling.
  Evidence for the pathway: by sequence model
